Drug: Carbocromen (INN)
KEGG drug D07619
Also called: Chromonar

Properties:
  Formula: C20H27NO5
  Exact mass: 361.1889
  Mol weight: 361.43

Efficacy:
  Vasodilator (coronary)

Classification:
  Anatomical Therapeutic Chemical (ATC) classification > C CARDIOVASCULAR SYSTEM > C01 CARDIAC THERAPY > C01D VASODILATORS USED IN CARDIAC DISEASES > C01DX Other vasodilators used in cardiac diseases > C01DX05 Carbocromen

Comment:
  ATC code: C01DX05
  Chemical structure group: DG00234

Cross-references:
  CAS: 804-10-4
  PubChem: 51091928
  LigandBox: D07619
  J-GLOBAL: J7.099H
